Mechanisms involved in the prooncogenic activation of the NRF2/KEAP1 pathway
Potential Applications of NRF2 Inhibitors in Cancer Therapy. Emiliano Panieri, et al. Oxid Med Cell Longev. 2019;2019:8592348. PMC6487091, Figure 3

Mechanisms involved in the prooncogenic activation of the NRF2/KEAP1 pathway. Among the genetic alterations so far described, (a) somatic mutations located within specific domains of NRF2 and/or KEAP1 proteins can affect their reciprocal interaction or impair the negative control exerted by other regulators of NRF2 stability such as Rbx1 and Cul3. Also, (b) genetic deletion of NRF2 exon2 can be responsible for impaired NRF2-KEAP1 interaction. In all the cases, NRF2-dependent transcription is potentiated. As concerning the epigenetic changes, (a) either hypermethylation of the CpG islands in the KEAP1 promoter region, (b) the decreased methylation of the CpG islands within the NRF2 promoter, or (c) the inhibition of KEAP1 mRNA translation exerted by certain miRNAs can lead to NRF2 hyperactivation. Moreover, (d) enhanced NRF2 expression can also occur in response to upstream oncogenic signaling triggered by aberrant KRAS and BRAF activation. Also, (g) metabolic changes leading to succinate accumulation can promote KEAP1 succinylation and prevent its interaction with NRF2. Lastly, increased NRF2 nuclear translocation and transactivation can be induced by (h) PI3K-Akt-mediated inhibition of GSK3 or direct interaction with protein regulators such as (i) p21, (j) p62, and (k) dpp3.

Text mining of the figure suggests these Homo sapiens genes: KRAS, BRAF, JUN, MYC, KEAP1, AAA4
